EIF3G (Homo sapiens): relations recorded in Comparative Toxicogenomics Database
Gene-to-gene relations here were derived automatically, often by joining two papers through a shared chemical. They need not mean that one gene acts on the other.

EIF3G has its expression controlled by FGF2 [PMID 37664457].
EIF3G has its state changed by AQP7 [PMID 11972053, 32406909]; AQP9 [PMID 11972053, 19341753, 32406909]; AS3MT [PMID 28537708, 32406909]; CTSL [PMID 23968587, 32406909]; GSTO1 [PMID 16930657, 32406909]; OGA; PNP [PMID 12928150, 19248796, 32406909]; SLCO1B1 [PMID 16479312, 32406909].
EIF3G is affected by 1-chloro-2,4-dinitrobenzene; 2,2',4,4'-Tetrabromodiphenyl ether [PMID 31675489]; 2,4-dibromophenyl 2,4,6-tribromophenyl ether [PMID 31675489]; Arsenic Trioxide [PMID 19364129]; CD437 [PMID 12958071]; FR900359 [PMID 37730182]; N(alpha)-methyl-L-tryptophan [PMID 31054353]; arsenite(3-) [PMID 32406909]; benzo[a]pyrene [PMID 27901495]; bisphenol A [PMID 31675489, 37567409]; caffeine [PMID 35688186]; cobalt dichloride [PMID 19376846]; copper(II) oxide [PMID 25470785]; decabromodiphenyl ether [PMID 31675489]; enzyme inhibitor [PMID 23301498]; ivermectin [PMID 32959892]; lead(0) [PMID 28903495]; ribonucleotide; sodium arsenite [PMID 30528433]; temozolomide [PMID 31758290]; valproic acid [PMID 17292431, 17963808, 25979313, 29154799].
EIF3G is in a complex with G3BP1.